Hmga2: innate immunity interactions
Curated in InnateDB. Organism: Mus musculus.

- Sox2 physically associates with Hmga2 gene (physical association; Hmga2 DNA). chromatin immunoprecipitation assay, squamous epithelial cell, squamous cell carcinoma cell, PMID 24909994